ACOT7 (Homo sapiens): relations recorded in Recon X
The pairs below are inferred automatically from reactions and complexes. Any citations are for those, not for the pair itself.

ACOT7 catalyses a step that follows the step catalysed by ACAA2 [PMID 7649996, 7775433, 7923814, 9153233, 9469587, 9568246 and 17 more]; ACADM [PMID 2565344, 9153233, 10092594, 10578051, 11013297, 16103133 and 1 more]; ACADS [PMID 2565344, 9153233, 10092594, 10578051, 11013297, 16103133 and 1 more]; ACAT1 [PMID 676035, 9153233, 10092594, 10578051, 10817395, 10944470 and 5 more]; ACOT2 [PMID 9153233, 10092594, 10578051, 10817395, 10944470, 11013297 and 4 more]; ACSL1 [PMID 9153233, 9784915, 10092594, 10479480, 10578051, 10675551 and 8 more]; ACSL3 [PMID 9153233, 9784915, 10092594, 10479480, 10578051, 10675551 and 8 more]; ACSL4 [PMID 9153233, 9784915, 10092594, 10479480, 10578051, 10675551 and 8 more]; ACSL5 [PMID 9153233, 9784915, 10092594, 10479480, 10578051, 10675551 and 8 more]; ADH1A [PMID 9153233, 10092594, 10578051, 10817395, 10944470, 11013297 and 4 more]; ADH1B [PMID 9153233, 10092594, 10578051, 10817395, 10944470, 11013297 and 4 more]; ADH1C [PMID 9153233, 10092594, 10578051, 10817395, 10944470, 11013297 and 4 more]; ADH4 [PMID 9153233, 10092594, 10578051, 10817395, 10944470, 11013297 and 4 more]; ADH5 [PMID 9153233, 10092594, 10578051, 10817395, 10944470, 11013297 and 4 more]; ADH6 [PMID 9153233, 10092594, 10578051, 10817395, 10944470, 11013297 and 4 more]; ADH7 [PMID 9153233, 10092594, 10578051, 10817395, 10944470, 11013297 and 4 more]; ALAS1 [PMID 2263504, 9153233, 10092594, 10578051, 10817395, 10944470 and 5 more]; ALAS2 [PMID 2263504, 9153233, 10092594, 10578051, 10817395, 10944470 and 5 more]; ALDH6A1 [PMID 1527093, 10947204, 11013297]; BCKDHB [PMID 2699399, 9153233, 9665099, 10092594, 10578051, 10817395 and 6 more]; CPT2 [PMID 1528846, 1988962, 9153233, 10092594, 10578051, 10817395 and 6 more]; CRAT [PMID 3759988, 9153233, 10092594, 10578051, 10817395, 10944470 and 6 more]; CS [PMID 9153233, 9933076, 10092594, 10578051, 10817395, 10944470 and 6 more]; ECHS1 [PMID 8188708, 9153233, 10092594, 10578051, 10817395, 10944470 and 6 more]; ENPP1 [PMID 1121274, 1679347, 3194209, 6378901, 8241273, 9153233 and 9 more].
ACOT7 catalyses a step that follows the step catalysed by ENTPD1 [PMID 7592562, 9153233, 10092594, 10578051, 10817395, 10944470 and 9 more]; ENTPD3 [PMID 7592562, 9153233, 10092594, 10578051, 10817395, 10944470 and 9 more]; ENTPD8 [PMID 7592562, 9153233, 10092594, 10578051, 10817395, 10944470 and 9 more]; GCAT [PMID 2263504, 9153233, 10092594, 10578051, 10712613, 10817395 and 6 more]; GLYAT [PMID 657530, 3707752, 9153233, 10079066, 10092594, 10578051 and 9 more]; GMPS [PMID 1924964, 2009071, 2884217, 7341659, 10843999, 11013297]; GRHPR [PMID 216417, 2537226, 2689175, 6252205, 9038835, 16753811]; HADH [PMID 11013297]; HADHB [PMID 7639525, 7649996, 7775433, 7923814, 9153233, 9469587 and 17 more]; HMGCS2 [PMID 7893153, 9153233, 10092594, 10578051, 10817395, 10944470 and 5 more]; MCAT [PMID 9153233, 10092594, 10578051, 10817395, 10944470, 11013297 and 5 more]; MCCC1 [PMID 7059658, 9153233, 10092594, 10578051, 10817395, 10944470 and 5 more]; MCCC2 [PMID 7059658, 9153233, 10092594, 10578051, 10817395, 10944470 and 5 more]; MLYCD [PMID 11013297, 12123667, 12955715]; NAGS [PMID 7126172, 8898873, 9153233, 10092594, 10578051, 10817395 and 8 more]; PANK1 [PMID 1121274, 1679347, 3194209, 6378901, 8241273, 9153233 and 9 more]; PANK2 [PMID 1121274, 1679347, 3194209, 6378901, 8241273, 9153233 and 9 more]; PANK3 [PMID 1121274, 1679347, 3194209, 6378901, 8241273, 9153233 and 9 more]; PANK4 [PMID 1121274, 1679347, 3194209, 6378901, 8241273, 9153233 and 9 more]; SCD [PMID 8076640, 9153233, 9620315, 10092594, 10578051, 10817395 and 6 more]; SCD5 [PMID 8076640, 9153233, 9620315, 10092594, 10578051, 10817395 and 6 more]; SCP2 [PMID 9153233, 10092594, 10578051, 10706581, 10817395, 10944470 and 5 more]; SDS [PMID 34392, 6151837, 7696329, 9153233, 10092594, 10578051 and 10 more]; SLC25A16 [PMID 9153233, 10092594, 10578051, 10817395, 10944470, 11013297 and 5 more]; SPR [PMID 1735445, 1988962, 2355017, 6361812, 7892212, 9153233 and 9 more].
ACOT7 catalyses a step that follows the step catalysed by SUCLA2 [PMID 9153233, 9765291, 10092594, 10578051, 10817395, 10944470 and 6 more]; SUCLG1 [PMID 9153233, 9765291, 10092594, 10578051, 10817395, 10944470 and 6 more]; SUCLG2 [PMID 9153233, 9765291, 10092594, 10578051, 10817395, 10944470 and 6 more]; TUBA8 [PMID 8188708, 9153233, 10092594, 10578051, 10817395, 10944470 and 6 more].
ACOT7 catalyses a step that precedes the step catalysed by ACAA1 [PMID 3597357, 4062874, 6766863, 10502673, 11013297, 11330072]; ACAA2 [PMID 3597357, 4062874, 7649996, 7775433, 7923814, 9153233 and 22 more]; ACAD10 [PMID 2565344, 3035565, 7698750, 8276399, 11013297, 12359132 and 2 more]; ACAD11 [PMID 2565344, 3035565, 7698750, 8276399, 11013297, 12359132 and 2 more]; ACAD8 [PMID 2565344, 3035565, 7698750, 8276399, 11013297, 12359132 and 2 more]; ACAD9 [PMID 2565344, 3035565, 7698750, 8276399, 11013297, 12359132 and 2 more]; ACADM [PMID 2565344, 3035565, 7698750, 8276399, 9153233, 9819701 and 14 more]; ACADS [PMID 2565344, 3035565, 7698750, 8276399, 9153233, 10092594 and 13 more]; ACADSB [PMID 2565344, 3035565, 7698750, 8276399, 11013297, 12359132 and 2 more]; ACADVL [PMID 9153233, 10092594, 10578051, 10817395, 10944470, 11013297 and 7 more]; ACAT1 [PMID 676035, 5725512, 9153233, 10092594, 10578051, 10817395 and 7 more]; ACOT2 [PMID 9153233, 10092594, 10578051, 10817395, 10944470, 11013297 and 4 more]; ACSL1 [PMID 9153233, 9784915, 10092594, 10479480, 10548543, 10578051 and 23 more]; ACSL3 [PMID 9153233, 9784915, 10092594, 10479480, 10548543, 10578051 and 27 more]; ACSL4 [PMID 9153233, 9784915, 10092594, 10479480, 10578051, 10675551 and 24 more]; ACSL5 [PMID 9153233, 9784915, 10092594, 10479480, 10548543, 10578051 and 23 more]; ACSM1 [PMID 3297476, 9153233, 10092594, 10434065, 10578051, 10817395 and 7 more]; ACSS1 [PMID 4326157, 9153233, 10092594, 10578051, 10817395, 10944470 and 6 more]; ADH1A [PMID 9153233, 10092594, 10578051, 10817395, 10944470, 11013297 and 4 more]; ADH1B [PMID 9153233, 10092594, 10578051, 10817395, 10944470, 11013297 and 4 more]; ADH1C [PMID 9153233, 10092594, 10578051, 10817395, 10944470, 11013297 and 4 more]; ADH4 [PMID 9153233, 10092594, 10578051, 10817395, 10944470, 11013297 and 4 more]; ADH5 [PMID 9153233, 10092594, 10578051, 10817395, 10944470, 11013297 and 4 more]; ADH6 [PMID 9153233, 10092594, 10578051, 10817395, 10944470, 11013297 and 4 more]; ADH7 [PMID 9153233, 10092594, 10578051, 10817395, 10944470, 11013297 and 4 more].
ACOT7 catalyses a step that precedes the step catalysed by ALDH6A1 [PMID 1527093, 6418146, 9153233, 10092594, 10578051, 10817395 and 7 more]; BCKDHA [PMID 1429740, 2365818, 2914958, 3718468, 9153233, 9621512 and 9 more]; BCKDHB [PMID 1429740, 2365818, 2699399, 2914958, 3718468, 9153233 and 11 more]; BPGM [PMID 216417, 254224, 2537226, 6252205, 16753811, 28245076 and 1 more]; CPT2 [PMID 1528846, 1988962, 9153233, 10092594, 10578051, 10817395 and 7 more]; CRAT [PMID 3759988, 9153233, 10092594, 10578051, 10817395, 10944470 and 6 more]; DBT [PMID 1429740, 2365818, 2914958, 3718468, 9153233, 9621512 and 9 more]; DLD [PMID 1429740, 1542694, 2365818, 2914958, 3718468, 9153233 and 12 more]; DLST [PMID 1542694, 9153233, 10092594, 10578051, 10817395, 10944470 and 5 more]; ECHS1 [PMID 9153233, 10092594, 10578051, 10817395, 10944470, 11013297 and 6 more]; ENPP1 [PMID 1121274, 1679347, 3194209, 6378901, 8241273, 9153233 and 9 more]; ENTPD1 [PMID 7592562, 9153233, 10092594, 10578051, 10817395, 10944470 and 5 more]; ENTPD3 [PMID 7592562, 9153233, 10092594, 10578051, 10817395, 10944470 and 5 more]; ENTPD8 [PMID 7592562, 9153233, 10092594, 10578051, 10817395, 10944470 and 5 more]; GCAT [PMID 9153233, 10092594, 10578051, 10712613, 10817395, 10944470 and 5 more]; GLYAT [PMID 657530, 3707752, 9153233, 10079066, 10092594, 10578051 and 9 more]; GMPS [PMID 1924964, 2009071, 2884217, 4073493, 7341659, 9153233 and 10 more]; HADH [PMID 9153233, 10092594, 10578051, 10817395, 10944470, 11013297 and 6 more]; HADHB [PMID 3597357, 4062874, 7639525, 7649996, 7775433, 7923814 and 22 more]; MCAT [PMID 9153233, 10092594, 10578051, 10817395, 10944470, 11013297 and 5 more]; MCCC1 [PMID 7059658, 9153233, 10092594, 10578051, 10817395, 10944470 and 5 more]; MCCC2 [PMID 7059658, 9153233, 10092594, 10578051, 10817395, 10944470 and 5 more]; MIA3 [PMID 216417, 2537226, 6252205, 16753811]; MYO5B [PMID 3597357, 4062874, 10502673, 11013297]; NAGS [PMID 7126172, 8898873, 9153233, 10092594, 10578051, 10817395 and 8 more].
ACOT7 catalyses a step that precedes the step catalysed by OGDH [PMID 1542694, 9153233, 10092594, 10578051, 10817395, 10944470 and 5 more]; PANK1 [PMID 1121274, 1679347, 3194209, 6378901, 8241273, 9153233 and 9 more]; PANK2 [PMID 1121274, 1679347, 3194209, 6378901, 8241273, 9153233 and 9 more]; PANK3 [PMID 1121274, 1679347, 3194209, 6378901, 8241273, 9153233 and 9 more]; PANK4 [PMID 1121274, 1679347, 3194209, 6378901, 8241273, 9153233 and 9 more]; PCCA [PMID 3460076, 8188292, 11013297]; PCCB [PMID 3460076, 8188292, 11013297]; PDHA1 [PMID 9153233, 10092594, 10578051, 10817395, 10944470, 11013297 and 6 more]; PDHA2 [PMID 9153233, 10092594, 10578051, 10817395, 10944470, 11013297 and 6 more]; PDHB [PMID 9153233, 10092594, 10578051, 10817395, 10944470, 11013297 and 6 more]; PDHX [PMID 1542694, 9153233, 10092594, 10578051, 10817395, 10944470 and 7 more]; PGAM1 [PMID 216417, 254224, 2537226, 6252205, 16753811, 28245076 and 1 more]; PGK1 [PMID 216417, 2537226, 6252205, 16753811]; PGK2 [PMID 216417, 2537226, 6252205, 16753811]; PHGDH [PMID 216417, 2537226, 6252205, 10713460, 16753811]; SCD [PMID 8076640, 9153233, 9620315, 10092594, 10578051, 10817395 and 6 more]; SCD5 [PMID 8076640, 9153233, 9620315, 10092594, 10578051, 10817395 and 6 more]; SCP2 [PMID 9153233, 10092594, 10578051, 10706581, 10817395, 10944470 and 5 more]; SLC25A16 [PMID 9153233, 10092594, 10578051, 10817395, 10944470, 11013297 and 20 more]; SPR [PMID 1735445, 1988962, 2355017, 6361812, 7892212, 9153233 and 9 more]; SUCLA2 [PMID 9153233, 9765291, 10092594, 10578051, 10817395, 10944470 and 6 more]; SUCLG1 [PMID 9153233, 9765291, 10092594, 10578051, 10817395, 10944470 and 6 more]; SUCLG2 [PMID 9153233, 9765291, 10092594, 10578051, 10817395, 10944470 and 6 more].
ACOT7 controls consumption of D-glycerate [PMID 216417, 2537226, 6252205, 16753811]; Omega-Carboxy-trinor-leukotriene B4 [PMID 11673457]; behenate [PMID 9153233, 10092594, 10578051, 16103133, 16940157]; chenodeoxycholate [PMID 10817395, 10944470, 11454857, 11673457]; chenodeoxycholoyl-CoA [PMID 10817395, 10944470, 11454857, 11673457]; cholate [PMID 10817395, 10944470, 11454857, 11673457]; choloyl-CoA(4-) [PMID 10817395, 10944470, 11454857, 11673457]; coenzyme A(4-) [PMID 9153233, 10092594, 10578051, 10817395, 10944470, 11013297 and 4 more]; icosanoate [PMID 9153233, 10092594, 10578051, 16103133, 16940157]; icosanoyl-CoA [PMID 9153233, 10092594, 10578051, 16103133, 16940157]; octadecanoate [PMID 9153233, 10092594, 10578051, 16103133, 16940157]; propionate [PMID 11013297]; propionyl-CoA(4-) [PMID 11013297]; stearoyl-CoA(4-) [PMID 9153233, 10092594, 10578051, 16103133, 16940157]; tetracosanoate [PMID 9153233, 10092594, 10578051, 16103133, 16940157]; tetracosanoyl-CoA [PMID 9153233, 10092594, 10578051, 16103133, 16940157].
ACOT7 controls production of 3-phosphonato-D-glycerate(3-) [PMID 216417, 2537226, 6252205, 16753811]; Omega-Carboxy-trinor-leukotriene B4 [PMID 11673457]; behenate [PMID 9153233, 10092594, 10578051, 16103133, 16940157]; chenodeoxycholate [PMID 10817395, 10944470, 11454857, 11673457]; chenodeoxycholoyl-CoA [PMID 10817395, 10944470, 11454857, 11673457]; cholate [PMID 10817395, 10944470, 11454857, 11673457]; choloyl-CoA(4-) [PMID 10817395, 10944470, 11454857, 11673457]; coenzyme A(4-) [PMID 9153233, 10092594, 10578051, 10817395, 10944470, 11013297 and 16 more]; icosanoate [PMID 9153233, 10092594, 10578051, 16103133, 16940157]; icosanoyl-CoA [PMID 9153233, 10092594, 10578051, 16103133, 16940157]; octadecanoate [PMID 9153233, 10092594, 10578051, 16103133, 16940157]; propionate [PMID 11013297]; propionyl-CoA(4-) [PMID 11013297]; stearoyl-CoA(4-) [PMID 9153233, 10092594, 10578051, 16103133, 16940157]; tetracosanoate [PMID 9153233, 10092594, 10578051, 16103133, 16940157]; tetracosanoyl-CoA [PMID 9153233, 10092594, 10578051, 16103133, 16940157].